Reaction: benzoate (MNXM217) + NADP(+) (MNXM5) + H2O (WATER) = benzaldehyde (MNXM371) + O2 (MNXM735438) + NADPH (MNXM738702)
Mass and charge balanced.
Compounds:
- benzoate (MNXM217; chebi:16150), C7H5O2, charge -1, SMILES O=C([O-])C1=CC=CC=C1
- NADP(+) (MNXM5; chebi:58349), C21H25N7O17P3, charge -3, SMILES NC(=O)C1=CC=C[N+]([C@@H]2O[C@H](COP(=O)([O-])OP(=O)([O-])OC[C@H]3O[C@@H](N4C=NC5=C4N=CN=C5N)[C@H](OP(=O)([O-])[O-])[C@@H]3O)[C@@H](O)[C@H]2O)=C1
- H2O (WATER; mnx:WATER), H2O, charge 0, SMILES [H]O[H]
- benzaldehyde (MNXM371; chebi:17169), C7H6O, charge 0, SMILES O=CC1=CC=CC=C1
- O2 (MNXM735438; chebi:15379), O2, charge 0, SMILES O=O
- NADPH (MNXM738702; chebi:57783), C21H26N7O17P3, charge -4, SMILES NC(=O)C1=CN([C@@H]2O[C@H](COP(=O)([O-])OP(=O)([O-])OC[C@H]3O[C@@H](N4C=NC5=C4N=CN=C5N)[C@H](OP(=O)([O-])[O-])[C@@H]3O)[C@@H](O)[C@H]2O)C=CC1

The same reaction in each source database:
- SABIO-RK: H+ + NADPH + O2 + Benzaldehyde = H2O + NADP+ + Benzoate

Names: 4-hydroxyacetophenone monooxygenase
EC numbers: 1.14.13.84 (4-hydroxyacetophenone monooxygenase)
Source identifiers: SABIO-RK 12205
MetaNetX MNXR131155
